MNXR111772: R08201

Reaction: (S)-oxalosuccinate (MNXM1093495) + H(+) (MNXM1) + ADP (MNXM40333) + phosphate (MNXM9) = hydrogencarbonate (MNXM1094693) + 2-oxoglutarate (MNXM1368744) + ATP (MNXM3)
Mass and charge balanced.
Compounds:
- (S)-oxalosuccinate (MNXM1093495; chebi:153066), C6H3O7, charge -3, SMILES O=C([O-])C[C@H](C(=O)[O-])C(=O)C(=O)[O-]
- H(+) (MNXM1; mnx:PROTON), H, charge 1, SMILES [H+]
- ADP (MNXM40333; chebi:456216), C10H12N5O10P2, charge -3, SMILES NC1=NC=NC2=C1N=CN2[C@@H]1O[C@H](COP(=O)([O-])OP(=O)([O-])[O-])[C@@H](O)[C@H]1O
- phosphate (MNXM9; chebi:43474), HO4P, charge -2, SMILES [H]OP(=O)([O-])[O-]
- hydrogencarbonate (MNXM1094693; chebi:17544), CHO3, charge -1, SMILES [H]OC(=O)[O-]
- 2-oxoglutarate (MNXM1368744; chebi:16810), C5H4O5, charge -2, SMILES O=C([O-])CCC(=O)C(=O)[O-]
- ATP (MNXM3; chebi:30616), C10H12N5O13P3, charge -4, SMILES NC1=NC=NC2=C1N=CN2[C@@H]1O[C@H](COP(=O)([O-])OP(=O)([O-])OP(=O)([O-])[O-])[C@@H](O)[C@H]1O
EC numbers: 6.4.1.7 (2-oxoglutarate carboxylase)

The same reaction in each source database:
- KEGG R08201: ATP + 2-Oxoglutarate + HCO3- <=> ADP + Orthophosphate + Oxalosuccinate
- Rhea 20425: hydrogencarbonate + 2-oxoglutarate + ATP = (S)-oxalosuccinate + ADP + phosphate + H(+)
- ModelSEED rxn11735 (R08201): ATP + 2-Oxoglutarate + H2CO3 = ADP + Phosphate + H+ + Oxalosuccinate
